MLH1: pathway-derived functional interactions
Reactome functional interaction network. Organism: Homo sapiens.

MLH1 acts on [catalysis, shared input] RPA1, RPA2, RPA3.
MLH1 is acted on by [expression control] TAF1, TBP, YY1.
MLH1 is functionally linked, without direction, to [same complex, shared input] ATM, CDK2, EXO1, MLH3, MSH2, MSH3, MSH6, PCNA, PMS2.
MLH1 is functionally linked, without direction, to [shared input] BLM, BRCA2, CDK4, MSH4, MSH5, TOP3A.